4-phenylenediamine
organism not stated, Comparative Toxicogenomics Database, MeSH C029728

Effects on cell and tissue processes:
- 4-phenylenediamine inhibits the reaction [doxorubicin-iron complex results in increased linoleic acid metabolic process] (PMID 25920575)
